Reaction: H(+) (MNXM1) + 1,2-dioctadecanoyl-sn-glycero-3-phosphoethanolamine (MNXM733921) + L-serine (MNXM737787) = ethanolamine (MNXM218) + 1,2-distearoyl-sn-glycero-3-phosphoserine (MNXM740001)
Mass and charge balanced.
Compounds:
- H(+) (MNXM1; mnx:PROTON), H, charge 1, SMILES [H+]
- 1,2-dioctadecanoyl-sn-glycero-3-phosphoethanolamine (MNXM733921; chebi:39934), C41H82NO8P, charge 0, SMILES CCCCCCCCCCCCCCCCCC(=O)OC[C@H](COP(=O)([O-])OCC[NH3+])OC(=O)CCCCCCCCCCCCCCCCC
- L-serine (MNXM737787; chebi:33384), C3H7NO3, charge 0, SMILES [NH3+][C@@H](CO)C(=O)[O-]
- ethanolamine (MNXM218; chebi:57603), C2H8NO, charge 1, SMILES [NH3+]CCO
- 1,2-distearoyl-sn-glycero-3-phosphoserine (MNXM740001; chebi:84519), C42H82NO10P, charge 0, SMILES CCCCCCCCCCCCCCCCCC(=O)OC[C@H](COP(=O)(O)OC[C@H](N)C(=O)O)OC(=O)CCCCCCCCCCCCCCCCC

The same reaction in each source database:
- ModelSEED: L-Serine + phosphatidylethanolamine (dioctadecanoyl, n-C18:0) = Aminoethanol + phosphatidylserine (dioctadecanoyl, n-C18:0)

Names: L-serine-phosphatidylethanolamine phosphatidyltransferase; L-1-phosphatidylethanolamine:L-serine phosphatidyltransferase; PTDSS2 (gene name); RXN-1382.c.metaexp.CPD-12816_CPD-12818; phosphatidylserine synthase 2; serine-exchange enzyme II; RXN-1382.e.metaexp.CPD-12816_CPD-12818
EC numbers: 2.7.8.29 (L-serine-phosphatidylethanolamine phosphatidyltransferase)
Source identifiers: ModelSEED rxn37192, ModelSEED rxn37194
MetaNetX MNXR182236
